Reaction: N-(tetracosanoyl)-sphing-4-enine + Phosphatidyl choline(plasmodium,C16:0,C16:0) = Diacylglycerol(plasmodium,C16:0,C16:0) + N-(tetracosanoyl)-sphing-4-enine-1-phosphocholine
Not balanced or not checked.
Compounds:
- N-(tetracosanoyl)-sphing-4-enine (MNXM1092734; biggM:crm_pf_18_1_24_0)
- Phosphatidyl choline(plasmodium,C16:0,C16:0) (MNXM1093825; biggM:pchol_pf_16_0_16_0)
- Diacylglycerol(plasmodium,C16:0,C16:0) (MNXM1092763; biggM:dag_pf_16_0_16_0)
- N-(tetracosanoyl)-sphing-4-enine-1-phosphocholine (MNXM1094130; biggM:sphymyln_pf_18_1_24_0)

The same reaction in each source database:
- BiGG: N-(tetracosanoyl)-sphing-4-enine-1-phosphocholine + Diacylglycerol(plasmodium,C16:0,C16:0) = N-(tetracosanoyl)-sphing-4-enine + Phosphatidyl choline(plasmodium,C16:0,C16:0)

Names: Sphingomyelin synthase

Source identifiers: BiGG SMSg_18_1_24_0_pchol_16_0_16_0
MetaNetX MNXR162718
